Text mining of the figure suggests these Homo sapiens genes: TLR2, MAL, MYD88, MAVS, IRF3, IRF7, IRAK1

Caption: Arenaviral proteins (NP and Z) inhibit the RIG-I/MDA5 and NF-κB pathways. RIG-I and MDA5 are activated by PAMP dsRNAs during virus replication and are potentiated by PACT. Following the activation of MAVS (on the mitochondria) by RIG-I/MDA5, a molecular cascade involves the interaction of IKKε and DDX3, which is followed by phosphorylation of the transcription factors IRF3 and IRF7 to translocate them into the nucleus, where they dimerize and bind to transcription factor binding sites of the IFNα and IFNβ genes to activate their transcriptions. Expression and exportation of these gene products into the cellular milieu trigger the IFN1 signaling cascade in an autocrine or paracrine fashion to induce expression of hundreds of interferon-stimulated genes (ISGs) and inflammatory genes to confer virus resistance. The NF-κB pathway is activated by recognition of certain features of the virus particles by the membrane receptors TLR 2 or TLR 6. This initiates a molecular cascade resulting in the translocation of the two functional NF-κB units (p50 and p65) into the nucleus, resulting in more production of NF-κB. Arenaviral proteins (NP or Z shown in red) are known to inhibit different steps of the RIG-I/MDA5 and NF-κB pathways by either degrading the PAMP dsRNAs (through the NP RNase function) or directly inhibiting the normal function of different cellular proteins (RIG-I, MDA5, PACT, IKKε, or p50/p65).
Paper: Hemorrhagic Fever-Causing Arenaviruses: Lethal Pathogens and Potent Immune Suppressors. Morgan E. Brisse, et al. Front Immunol. 2019;10:372. PMC6424867, F6
Pathway figure: Arenaviral proteins (NP and Z) inhibit the RIG-I/MDA5 and NFKB pathways
